Pathway: 1,4-dihydroxy-2-naphthoate biosynthesis
Organism: Halobacterium salinarum (strain ATCC 700922 / JCM 11081 / NRC-1) (Halobacterium halobium)

Class: Quinol/quinone metabolism

Sub-pathway: 1,4-dihydroxy-2-naphthoate from chorismate
Step 2 of 7: 2-succinyl-5-enolpyruvyl-6-hydroxy-3-cyclohexene-1-carboxylate synthase, gene menD (VNG_1081G), UniProt Q9HQN3, EC 2.2.1.9
  isochorismate + 2-oxoglutarate + H(+) = 5-enolpyruvoyl-6-hydroxy-2-succinyl-cyclohex-3-ene-1-carboxylate + CO2 [RHEA:25593]
  Cofactors: Mg(2+), Mn(2+), thiamine diphosphate
  Function: Catalyzes the thiamine diphosphate-dependent decarboxylation of 2-oxoglutarate and the subsequent addition of the resulting succinic semialdehyde-thiamine pyrophosphate anion to isochorismate to yield 2-succinyl-5-enolpyruvyl-6-hydroxy-3-cyclohexene-1-carboxylate (SEPHCHC).
  Evidence for the pathway: by sequence model
